Text mining of the figure suggests these Homo sapiens genes: APC, CD4, SRC, ZAP70

Caption: T cell activation. The TCR complex (TCR α and β chains and CD3) and the co-receptors CD4 or CD8 are associated with tyrosine kinases of the Src family. When the TCR binds to an MHC presenting its cognate antigen, the co-receptors CD4/CD8 also bind the MHC molecule on the APC surface. The dephosphorylation of Src kinases by the phosphatase CD45 leads to their activation, and the Src kinases phosphorylate ITAMs within the receptor complex (red circles). ITAM phosphorylation then leads to the recruitment and activation of the kinase Zap70 and the subsequent recruitment of multiple other signaling molecules. One crucial event is activation of the enzyme phospholipase C γ-1, leading to activation of the three main signaling pathways that drive T-cell activation, the Ras-MAP kinase Pathway, the protein kinase C pathway, and calcineurin pathway. These pathways culminate in the activation of the transcription factors NF-κB, NFAT, and AP-1, initiating gene transcription and resulting in the differentiation, proliferation, and effector activity of T-cells.
Paper: T Cell Adaptive Immunity Proceeds through Environment-Induced Adaptation from the Exposure of Cryptic Genetic Variation. James M. Whitacre, et al. Front Genet. 2012;3:5. PMC3275780, AF2
Pathway figure: T cell activation
